MNXR147868: Monocarboxylic acid amide hydro-lyase

Reaction: R-CN (MNXM728774) + H2O (WATER) = Monocarboxylic acid amide (MNXM731274)
Not balanced or not checked.
Compounds:
- R-CN (MNXM728774; seedM:cpd00542), CN*, charge 0, SMILES [*]C#N
- H2O (WATER; mnx:WATER), H2O, charge 0, SMILES [H]O[H]
- Monocarboxylic acid amide (MNXM731274; seedM:cpd12354), CH2NO*, charge 0, SMILES [*]C(=O)N([H])[H]
EC numbers: 4.2.1.84 (nitrile hydratase)

The same reaction in each source database:
- ModelSEED rxn06258 (Monocarboxylic acid amide hydro-lyase; R02828): Monocarboxylic acid amide = H2O + R-CN
